Pathway: cholesterol metabolism
Organism: Capra hircus (Goat)

Class: Steroid metabolism

Member: Cholesterol side-chain cleavage enzyme, mitochondrial, gene CYP11A1, UniProt P79153, EC 1.14.15.6
  6 reduced [adrenodoxin] + cholesterol + 3 O2 + 6 H(+) => 4-methylpentanal + pregnenolone + 6 oxidized [adrenodoxin] + 4 H2O [RHEA:35739]
  2 reduced [adrenodoxin] + cholesterol + O2 + 2 H(+) => (22R)-hydroxycholesterol + 2 oxidized [adrenodoxin] + H2O [RHEA:34335]
  (22R)-hydroxycholesterol + 2 reduced [adrenodoxin] + O2 + 2 H(+) => (20R,22R)-20,22-dihydroxycholesterol + 2 oxidized [adrenodoxin] + H2O [RHEA:34339]
  (20R,22R)-20,22-dihydroxycholesterol + 2 reduced [adrenodoxin] + O2 + 2 H(+) => 4-methylpentanal + pregnenolone + 2 oxidized [adrenodoxin] + 2 H2O [RHEA:34343]
  Cofactors: heme
  Location: Mitochondrion inner membrane; Peripheral membrane protein
  Function: A cytochrome P450 monooxygenase that catalyzes the side-chain hydroxylation and cleavage of cholesterol to pregnenolone, the precursor of most steroid hormones. Catalyzes three sequential oxidation reactions of cholesterol, namely the hydroxylation at C22 followed with the hydroxylation at C20 to yield 20R,22R-hydroxycholesterol that is further cleaved between C20 and C22 to yield the C21-steroid pregnenolone and 4-methylpentanal. Mechanistically, uses molecular oxygen inserting one oxygen atom into a substrate and reducing the second into a water molecule. Two electrons are provided by NADPH via a two-protein mitochondrial transfer system comprising flavoprotein FDXR (adrenodoxin/ferredoxin reductase) and nonheme iron-sulfur protein FDX1 or FDX2 (adrenodoxin/ferredoxin).
  Evidence for the pathway: by similarity
